Physiome JSim model: CortisolSecrete_0

MODEL NUMBER: 0102 MODEL NAME: CortisolSecrete SHORT DESCRIPTION: Two compartment model with feedback control of precursor (pregnenolone) to cortisol and its adrenal secretion. END OF MODEL k3*ACTH FIGURE: k2 + -------- K3 + ACTH | | +-----------+ v +-----------+ k1 | | f21 | | f02 k0 + ----- ->| Q1 |--------->| Q2 |------> cortisol to body K1+Q1 |pregnenolo | | cortisol | +-----------+ +-----------+
DETAILED DESCRIPTION: This two compartment model for substances, Q1 (precursor) and Q2 (cortisol) is simplified from the original models of Urquhart (1968) by Jacquez (1972). Precursor Q1 is formed at a rate inhibited by itself at higher concentrations. Its conversion to cortisol is stimulated by ACTH, a saturable process. Increases in ACTH deplete PREG concentration and increase the secretion from the adrenal.
SHORTCOMINGS/GENERAL COMMENTS: This form of the model is that of Jacquez (1972). Urquhart (1968) describes a more detailed version. Jacquez captured the essence of the behavior.
KEY WORDS: compartment, tutorial, exchange, multiple compartments, flux, steady state, reaction, endocrine, ACTH, adrenal, cortisone, cortisol, control system, secretion, feedback, step response, mathematical model, analog computer
REFERENCES: Urquhart J and Li CC. The dynamics of adrenocortical secretion. Am J Physiol 214: 73-85, 1968.
Jacquez JA. Compartmental analysis in biology and medicine. Kinetics of distribution of tracer-labeled materials. Amsterdam: Elsevier Publishing Co., 1972, pp.237 (See pp 213-216)
Jacquez JA. Compartmental analysis in biology and medicine. 3rd ed.. Ann Arbor, MI: BioMedware, 1996, 514 pp.
REVISION HISTORY: Original Author : JBB Date: 11/20/10 Revised by : BEJ Date: 11/27/10 Revision: 1) Update format of comments 2)


Rules and equations
- f21 = k2 + k3 * ACTH / (K3 + ACTH)
- d(Q1)/dt = k0 + k1 / (K1 + Q1) - f21 * Q1
- d(Q2)/dt = f21 * Q1 - f02 * Q2
- ACTH = ACTH0 + ACTHpulse
- k0 = ACTH0 * rate

Parameters
ACTH0 = 1 mM; ACTHpulse mM; k3 = 1 1/min; k2 = 1 1/min; k1 = 1 mM^2/min; K3 = 1 mM; Q10 = 1 mM; K1 = 1 mM; Q2 mM; Q1 mM; f02 = 1 1/min; Q20 = 0 mM
rate = 1 1/min

Initial assignments
- Q1 = Q10
- Q2 = Q20